Organism: Mycolicibacterium smegmatis (strain ATCC 700084 / mc(2)155) (Mycobacterium smegmatis)

Sub-pathway: S-adenosyl-L-methionine from L-methionine
Step 1 of 1: S-adenosylmethionine synthase, gene metK (MSMEG_3055), UniProt A0QWT3, EC 2.5.1.6
  L-methionine + ATP + H2O = S-adenosyl-L-methionine + phosphate + diphosphate [RHEA:21080]
  Cofactors: Mg(2+), K(+)
  Location: Cytoplasm
  Function: Catalyzes the formation of S-adenosylmethionine (AdoMet) from methionine and ATP. The overall synthetic reaction is composed of two sequential steps, AdoMet formation and the subsequent tripolyphosphate hydrolysis which occurs prior to release of AdoMet from the enzyme.
  Evidence for the pathway: by sequence model

Pathway: S-adenosyl-L-methionine biosynthesis (amino-acid biosynthesis) in Mycolicibacterium smegmatis (strain ATCC 700084 / mc(2)155) (Mycobacterium smegmatis).
